Enzyme: glucan 1,6-alpha-glucosidase
EC 3.2.1.70
Class: Hydrolases > Glycosylases > Glycosidases, i.e. enzymes that hydrolyse O- and S-glycosyl compounds
Systematic name: glucan 6-alpha-D-glucohydrolase
Also called: exo-1,6-beta-glucosidase; glucodextrinase; glucan alpha-1,6-D-glucohydrolase

Reaction:
  Hydrolysis of (1->6)-alpha-D-glucosidic linkages in (1->6)-alpha-D-glucans and derived oligosaccharides

Comment:
  Hydrolysis is accompanied by inversion at C-1, so that new reducing ends are released in the beta-configuration. Dextrans and isomaltosaccharides are hydrolysed, as is isomaltose, but very slowly. The enzyme from some sources also possesses the activity of EC 3.2.1.59 (glucan endo-1,3-alpha-glucosidase).

Orthologs:
  glucan 1,6-alpha-glucosidase (dexB, K01215)

History:
  EC 3.2.1.70 created 1972, modified 2001

References:
  Ohya T et al. Some catalytic properties of an exo-1,6-alpha-glucosidase (glucodextranase) from Arthrobacter globiformis I42. Agric Biol Chem 42:571-577 (1978)
  Sawai T et al. Preparation and some properties of Arthrobacter globiformis exo-1,6-alpha-glucosidase. Agric Biol Chem 40:1293-1299 (1976)
  Walker GJ and Pulkownik A. Degradation of dextrans by an alpha-1,6-glucan glucohydrolase from Streptococcus mitis. Carbohydr Res 29:1-14 (1973) PMID:4356399
